Compound: 1-Chloro-N-methyl-1-phenyl-2-propanamine
KEGG compound C22823
Also called: 1-Phenyl-1-chloro-2-methylamino propane

Properties:
Formula: C10H14ClN
Exact mass: 183.0815
Mol weight: 183.68

Classification:
Narcotics and psychotropics in Japan [br08308.html] > Stimulants by Control Act Article 2 Appended Table and Cabinet Order

Cross-references:
PubChem: 497620178
